KRT6C: pathway-derived functional interactions
Reactome functional interaction network. Organism: Homo sapiens.

KRT6C is functionally linked, without direction, to [same complex, shared input] KRT10, KRT12, KRT13, KRT14, KRT15, KRT16, KRT17, KRT18, KRT19, KRT20, KRT23, KRT24, KRT25, KRT26, KRT27, KRT28, KRT31, KRT32, KRT33A, KRT33B, KRT34, KRT35, KRT36, KRT37, KRT38, KRT39, KRT40, KRT9.